Pyriproxyfen: biotransformation pathway (enviPath, EAWAG-SOIL)

No major metabolites (exceeding 10% AR at any time point) were detected. Potentially relevant metabolites (exceeding5% AR at 2 consecutive time points) were 4’-OH-pyriproxyfen (max. 0.9-6.3% AR on day 1-14), and PYPAC (max. 1.0-8.6% AR on day 1-14). Besides Pyriproxyfen and the two metabolites mentioned, also DPH-pyriproxyfen ( 0.5% AR), PYPA ( 0.8% AR) and 2-OH-PY ( 0.1% AR) were identified. The maximum level of unidentified fractions accounted for 3.4-9.8% AR in six soils, and in the seventh soil individual levels of unidentified fractions were never >2.0% AR. Mineralisation of Pyriproxyfen in three soils at 25°C was significant: for pyridyl- and phenyl-label, respectively, 28% and 17% AR after 30 days (study end, one soil), 50% and 43% AR after 91 days (one soil) and 24% and 11% AR after 92-94 days (31% and 14% after 180-189 days, one soil). Mineralisation of pyridyl-labelled Pyriproxyfen in four soils at 20°C was also significant: 40-61% AR after 90 days. Non-extractable residues were also formed in significant amounts but never exceeded 70% AR: for pyridyl- and phenyl-label, respectively, at 25°C, maximum 34% and 46% AR after 30 days (study end, one soil), maximum 50% and 52% AR after 28 days (40% and 51% AR after 91 days, one soil) and 39% and 52-58% AR after 92-122 days (maximum 44% and 60% after 149 and 180 days, one soil). Formation of non-extractable residues of pyridyl-labelled Pyriproxyfen in four soils at 20°C was also significant: maximum 33-52% AR after 7-62 days, 30-49% AR after 90 days. Aerobic metabolism of Pyriproxyfen in soil proceeds by several pathways: hydroxylation of the 4- position of the terminal phenyl group to give 4’-OH-pyriproxyfen, cleavage of the ether linkage to give DPH-PYR, and dephenylation to give PYPA. Oxidative breakdown or ether cleavage of primary metabolites gives PYPA, DPH-PYR and 2-OH-PY. The ultimate and major breakdown products are CO2 and non-extractable residues